Mechanisms by which phthalates affected apoptosis
The potential mechanisms underlying phthalate-induced hypospadias: a systematic review of rodent model studies. Youtian Zhang, et al. Front Endocrinol (Lausanne). 2024;15(NA). PMC11652206, F5

Mechanisms by which phthalates affected apoptosis. In different cells or tissues, the regulation of apoptosis exhibits variability: DBP inhibited fibroblast apoptosis by activating the PERK/eIF2α pathway; DBP enhanced apoptosis in the corpus cavernosum by modulating the Akt/Bax/caspase-3 pathway; and DEHP reduced apoptosis in the urethral epithelial cell by upregulating miR-494. (Solid arrows represent mechanisms that have been demonstrated in the included studies). Dashed arrows indicate that mechanisms were proposed but were not experimentally validated in the included studies. Diamond-shaped icons represent the mechanisms that have been validated in vitro experiment in the included studies)

Possible Homo sapiens genes, matched automatically to the figure's text: EIF2AK3, DBP, GC, HSD17B4, AKT1, AKT2, AKT3, BLCAP, CHMP2A, MIR494, NEDD4L
